TAS2R39: pathway-derived functional interactions
Reactome functional interaction network. Organism: Homo sapiens.

TAS2R39 is functionally linked, without direction, to [same complex, shared input] GNAI1, GNAI2, GNAI3, GNAT3, GNB1, GNG2.
TAS2R39 is functionally linked, without direction, to [same complex] GNB3, GNG13.
TAS2R39 is inhibited by (-) [inhibition] GPSM1, GPSM3.